Organism: Stutzerimonas stutzeri (strain A1501) (Pseudomonas stutzeri)

Sub-pathway: L-valine from pyruvate
Step 2 of 4: Ketol-acid reductoisomerase (NADP(+)), gene ilvC (PST_3256), UniProt A4VPI6, EC 1.1.1.86
  (2R)-2,3-dihydroxy-3-methylbutanoate + NADP(+) = (2S)-2-acetolactate + NADPH + H(+) [RHEA:22068]
  (2R,3R)-2,3-dihydroxy-3-methylpentanoate + NADP(+) = (S)-2-ethyl-2-hydroxy-3-oxobutanoate + NADPH + H(+) [RHEA:13493]
  Cofactors: Mg(2+)
  Evidence for the pathway: by sequence model
Step 3 of 4: Dihydroxy-acid dehydratase, gene ilvD (PST_4012), UniProt A4VRN4, EC 4.2.1.9
  (2R)-2,3-dihydroxy-3-methylbutanoate => 3-methyl-2-oxobutanoate + H2O [RHEA:24809]
  (2R,3R)-2,3-dihydroxy-3-methylpentanoate => (S)-3-methyl-2-oxopentanoate + H2O [RHEA:27694]
  Cofactors: [2Fe-2S] cluster, Mg(2+)
  Evidence for the pathway: by sequence model

Pathway: L-valine biosynthesis (amino-acid biosynthesis) in Stutzerimonas stutzeri (strain A1501) (Pseudomonas stutzeri).
